Organism: Candida glabrata (strain ATCC 2001 / BCRC 20586 / JCM 3761 / NBRC 0622 / NRRL Y-65 / CBS 138) (Yeast) (Nakaseomyces glabratus)

Member: 1,4-alpha-glucan-branching enzyme, gene GLC3 (CAGL0M03377g), UniProt Q6FJV0, EC 2.4.1.18
  Transfers a segment of a (1->4)-alpha-D-glucan chain to a primary hydroxy group in a similar glucan chain. PMID:34939121
  Location: Cytoplasm
  Function: Glycogen-branching enzyme participates in the glycogen biosynthetic process along with glycogenin and glycogen synthase. Generates alpha-1,6-glucosidic branches from alpha-1,4-linked glucose chains, to increase solubility of the glycogen polymer.
  Evidence for the pathway: by similarity

Pathway: glycogen biosynthesis (glycan biosynthesis) in Candida glabrata (strain ATCC 2001 / BCRC 20586 / JCM 3761 / NBRC 0622 / NRRL Y-65 / CBS 138) (Yeast) (Nakaseomyces glabratus).
